Pathway: protein lipoylation via endogenous pathway
Organism: Rickettsia peacockii (strain Rustic)

Class: Protein modification

Sub-pathway: protein N(6)-(lipoyl)lysine from octanoyl-[acyl-carrier-protein]
Step 1 of 2: Octanoyltransferase, gene lipB (RPR_07680), UniProt C4K2Y1, EC 2.3.1.181
  octanoyl-[ACP] + L-lysyl-[protein] = N(6)-octanoyl-L-lysyl-[protein] + holo-[ACP] + H(+) [RHEA:17665]
  Location: Cytoplasm
  Function: Catalyzes the transfer of endogenously produced octanoic acid from octanoyl-acyl-carrier-protein onto the lipoyl domains of lipoate-dependent enzymes. Lipoyl-ACP can also act as a substrate although octanoyl-ACP is likely to be the physiological substrate.
  Evidence for the pathway: by sequence model
Step 2 of 2: Lipoyl synthase, gene lipA (RPR_03265), UniProt C4K1I0, EC 2.8.1.8
  [[Fe-S] cluster scaffold protein carrying a second [4Fe-4S](2+) cluster] + N(6)-octanoyl-L-lysyl-[protein] + 2 oxidized [2Fe-2S]-[ferredoxin] + 2 S-adenosyl-L-methionine + 4 H(+) = [[Fe-S] cluster scaffold protein] + N(6)-[(R)-dihydrolipoyl]-L-lysyl-[protein] + 4 Fe(3+) + 2 hydrogen sulfide + 2 5'-deoxyadenosine + 2 L-methionine + 2 reduced [2Fe-2S]-[ferredoxin] [RHEA:16585]
  Cofactors: [4Fe-4S] cluster
  Location: Cytoplasm
  Evidence for the pathway: by sequence model
